Q8IZW4
Organism: Homo sapiens
Identifier: Q8IZW4

Regulation collected from pathway and interaction resources:
- Binding partners, no direction known: SPINK7 [HINT, Lit-BM-17; PMID 12646258, 12970870]